Equation: L-arginine + glycine = guanidinoacetate + L-ornithine
Left side:
- L-arginine [L-argininium(1+)]: CHEBI:32682; formula C6H15N4O2, charge 1; SMILES NC(=[NH2+])NCCC[C@H]([NH3+])C(=O)[O-]
- glycine [glycine zwitterion]: CHEBI:57305; formula C2H5NO2, charge 0; SMILES [NH3+]CC(=O)[O-]
Right side:
- guanidinoacetate [guanidinoacetic acid zwitterion]: CHEBI:57742; formula C3H7N3O2, charge 0; SMILES NC(=[NH2+])NCC(=O)[O-]
- L-ornithine [L-ornithinium(1+)]: CHEBI:46911; formula C5H13N2O2, charge 1; SMILES [NH3+]CCC[C@H]([NH3+])C(=O)[O-]
Reaction SMILES (left to right): NC(=[NH2+])NCCC[C@H]([NH3+])C(=O)[O-].[NH3+]CC(=O)[O-]>>NC(=[NH2+])NCC(=O)[O-].[NH3+]CCC[C@H]([NH3+])C(=O)[O-]
Status: approved, chemically balanced.

Enzymes curated in Swiss-Prot (11 proteins, 11 organisms):
- Homo sapiens (Human): GATM (P50440; physiological direction left-to-right; experimental; PMID:27233232, PMID:36543883, PMID:3800397, PMID:9266688, PMID:16820567)
- Rattus norvegicus (Rat): Gatm (P50442; physiological direction left-to-right; experimental; PMID:6766137)
- Bos taurus (Bovine): GATM (Q2HJ74; physiological direction left-to-right; by similarity)
- Danio rerio (Zebrafish) (Brachydanio rerio): gatm (Q6PH19; by similarity)
- Gallus gallus (Chicken): GATM (Q9I9K9; by similarity)
- Macaca fascicularis (Crab-eating macaque) (Cynomolgus monkey): GATM (Q4R806; physiological direction left-to-right; by similarity)
- Mus musculus (Mouse): Gatm (Q9D964; physiological direction left-to-right; by similarity)
- Pongo abelii (Sumatran orangutan) (Pongo pygmaeus abelii): GATM (Q5RFB9; physiological direction left-to-right; by similarity)
- Sus scrofa (Pig): GATM (P50441; physiological direction left-to-right; by similarity)
- Xenopus laevis (African clawed frog): gatm (Q9IAJ6; by similarity)
- Xenopus tropicalis (Western clawed frog) (Silurana tropicalis): gatm (Q6P832; by similarity)

Literature: PMID:36543883, PMID:3800397, PMID:11504612, PMID:9148748, PMID:6766137, PMID:8035648, PMID:9218780

Enzyme classification: EC 2.1.4.1, glycine amidinotransferase
Gene Ontology function: GO:0015068 glycine amidinotransferase activity
Cross-references: MetaCyc GLYCINE-AMIDINOTRANSFERASE-RXN; M-CSA M0018; Reactome R-HSA-71275.4; KEGG R00565
Rhea entry RHEA:13201.
